plo1
Schizosaccharomyces pombe, Gene Ontology annotations (PomBase)

Regulator gene: SPAC23C11.16, Polo kinase Plo1

Targets (8):
- byr4 (SPAC222.10c), two-component GAP Byr4: target of protein serine/threonine kinase activity, direct assay, PMID 21131906
- mid1 (SPCC4B3.15), anillin-related medial ring protein Mid1: target of protein serine/threonine kinase activity, direct assay, during or as part of positive regulation of mitotic actomyosin contractile ring assembly, PMID 21376600
- dam1 (SPAC589.08c), DASH complex subunit Dam1: target of protein serine/threonine kinase activity, direct assay, during or as part of mitotic metaphase, positive regulation of mitotic sister chromatid biorientation, PMID 22375062; target of protein serine/threonine kinase activity, direct assay, during or as part of mitotic prometaphase, positive regulation of mitotic sister chromatid biorientation, PMID 22375062
- alp7 (SPAC890.02c), kinetochore-associated protein Alp7: target of protein serine/threonine kinase activity, direct assay, during or as part of meiotic centromere clustering, PMID 23770679
- par1 (SPCC188.02), serine/threonine protein phosphatase PP2A regulatory subunit B-56 Par1: target of protein serine/threonine kinase activity, direct assay, PMID 25487150
- spc7 (SPCC1020.02), outer kinetochore KNL network protein, KNL-1 family member, blinkin, Spc7: target of protein serine/threonine kinase activity, experiment, during or as part of meiotic anaphase I, meiotic centromeric cohesion protection in anaphase I, PMID 28497540
- rec8 (SPBC29A10.14), meiotic cohesin complex kleisin subunit Rec8: target of protein serine/threonine kinase activity, experiment, during or as part of meiotic anaphase I, meiotic centromeric cohesion protection in anaphase I, PMID 33888556; target of protein serine/threonine kinase activity, experiment, during or as part of homologous chromosome orientation in meiotic metaphase I, PMID 38448160
- psm3 (SPAC10F6.09c), cohesin subunit Psm3: target of protein serine/threonine kinase activity, experiment, during or as part of homologous chromosome orientation in meiotic metaphase I, PMID 38448160
